MNXR186150: reaction in the MetaNetX namespace

Reaction: a [(3S,4R)-4-alkanoyl-5-oxooxolan-3-yl]methyl phosphate (MNXM742217) + H2O (WATER) = an A-factor type gamma-butyrolactone (MNXM743777) + phosphate (MNXM9)
Not balanced or not checked.
Compounds:
- a [(3S,4R)-4-alkanoyl-5-oxooxolan-3-yl]methyl phosphate (MNXM742217; chebi:138621), C6H6O7P*, charge -2, SMILES [*]C(=O)[C@@H]1C(=O)OC[C@H]1COP(=O)([O-])[O-]
- H2O (WATER; mnx:WATER), H2O, charge 0, SMILES [H]O[H]
- an A-factor type gamma-butyrolactone (MNXM743777; metacycM:A-factor-type-lactones), C7H9O4*, charge 0, SMILES [*]CC(=O)[C@@H]1C(=O)OC[C@H]1CO
- phosphate (MNXM9; chebi:43474), HO4P, charge -2, SMILES [H]OP(=O)([O-])[O-]
EC numbers: 3.1.3

The same reaction in each source database:
- MetaCyc RXN-18655: a [(3S,4R)-4-alkanoyl-5-oxooxolan-3-yl]methyl phosphate + H2O => an A-factor type gamma-butyrolactone + phosphate
- ModelSEED rxn45171: H2O + CPD-19944 = Phosphate + A-factor-type-lactones
